MNXR196970: reaction in the MetaNetX namespace

Reaction: tirandamycin E + Acceptor = Tirandamycin A + a reduced two electron carrier
Not balanced or not checked.
Compounds:
- tirandamycin E (MNXM1368607; seedM:cpd33382), C22H28NO7, charge -1, SMILES CC(/C=C/C(=O)C1=C([O-])CNC1=O)=C\[C@@H](C)[C@H]1OC2(C)OC([C@@H](O)C3O[C@@]32C)[C@@H]1C
- Acceptor (MNXM8975; keggC:C00028)
- Tirandamycin A (MNXM165184; chebi:205849), C22H27NO7, charge 0, SMILES CC(/C=C/C(O)=C1/C(=O)CNC1=O)=C\[C@@H](C)[C@H]1O[C@@]2(C)O[C@H](C(=O)[C@@H]3O[C@@]32C)[C@@H]1C
- a reduced two electron carrier (MNXM36; metacycM:Donor-H2), H4*, charge 0, SMILES [H][*]([H])([H])[H]

The same reaction in each source database:
- ModelSEED rxn44584: Acceptor + tirandamycin E = Donor-H2 + tirandamycin A
